A compound

Properties:
  Formula: Pb(NO3)2
  Exact mass: 331.9523
  Mol weight: 331.21

This compound is Lead nitrate.
KEGG compound C15234

Cross-references:
  CAS: 10099-74-8
  PubChem: 17396231
  ChEBI: 37187
  NIKKAJI: J43.843J
